# 6-Carboxymethyl-3,5-dimethyl-4-hydroxypyridin-2-ol
KEGG compound C23038

Reactions
  S-Adenosyl-L-methionine + 6-Carboxymethyl-5-methyl-4-hydroxypyridin-2-ol <=> S-Adenosyl-L-homocysteine + 6-Carboxymethyl-3,5-dimethyl-4-hydroxypyridin-2-ol (R13499, EC 2.1.1.400)
  GTP + 6-Carboxymethyl-3,5-dimethyl-4-hydroxypyridin-2-ol <=> Guanylylpyridinol + Diphosphate (R13518, EC 2.7.7.109)
